Organism: Arabidopsis thaliana
Source: AraCyc 15.0

Reaction steps:
1. 2 geranylgeranyl diphosphate => prephytoene diphosphate + diphosphate (EC 2.5.1.32)
   enzyme: prephytoene synthase, encoded by PSY (AT5G17230.3); evidence: experimental, PMID 9351247
2. prephytoene diphosphate => 15-cis-phytoene + diphosphate (EC 2.5.1.32)
   enzyme: phytoene synthase, encoded by PSY (AT5G17230.3); evidence: experimental, PMID 9351247
3. 15-cis-phytoene + a plastoquinone => 15,9'-di-cis-phytofluene + a plastoquinol
   enzyme: 15-cis-phytoene desaturase, encoded by AT3G09580.1; evidence: computational
   enzyme: 15-cis-phytoene desaturase, encoded by PDS (AT4G14210.1); evidence: experimental, PMID 9914519
4. 15,9'-di-cis-phytofluene + a plastoquinone => 9,15,9'-tri-cis-ζ-carotene + a plastoquinol
   enzyme: 15-cis-phytoene desaturase, encoded by AT3G09580.1; evidence: computational
   enzyme: 15,9'-di-cis-phytofluene desaturase, encoded by PDS (AT4G14210.1); evidence: experimental, PMID 9914519
5. 9,15,9'-tri-cis-ζ-carotene => 9,9'-di-cis-ζ-carotene (EC 5.2.1.12)
   enzyme: ζ-carotene isomerase, encoded by Z-ISO (AT1G10830.1); evidence: experimental, PMID 20335404
6. 9,9'-di-cis-ζ-carotene + an electron-transfer quinone => 7,9,9'-cis-neurosporene + an electron-transfer quinol
   enzyme: 9,9'-di-cis-ζ-carotene desaturase, encoded by ZDS (AT3G04870.1); evidence: experimental, PMID 9914519
7. 7,9,9'-cis-neurosporene + an electron-transfer quinone => prolycopene + an electron-transfer quinol
   enzyme: 7,9,9'-cis-neurosporene desaturase, encoded by ZDS (AT3G04870.1); evidence: experimental, PMID 9914519
8. prolycopene => all-trans-lycopene (EC 5.2.1.13)
   enzyme: prolycopene isomerase, encoded by CRTISO (AT1G06820.1); evidence: experimental, PMID 11884677
   enzyme: prolycopene isomerase, encoded by AT1G57770.1; evidence: computational

Genes (7): PSY, AT3G09580, PDS3, Z-ISO, ZDS, CRTISO, AT1G57770

This is the pathway trans-lycopene biosynthesis II (plants)

Identifier: PWY-6475
Pathway class: Lycopene Biosynthesis
Linked pathways: all-trans-lycopene -> β-carotene biosynthesis -> δ-carotene biosynthesis; geranylgeranyl diphosphate -> geranylgeranyl diphosphate biosynthesis
Evidence: experimental
References: PMID 20335404, 18948076, 15557094, 17434985

Summary:
General Background

all-trans-lycopene is a bright red carotenoid pigment and phytochemical found in many photosynthetic organisms. Its name is derived from the name of the tomato plant, Solanum lycopersicum, in which it is found in large amounts. all-trans-lycopene is an important intermediate in the biosynthesis of many carotenoids, which are responsible for pigmentation, photosynthesis, and photo-protection in plants, algae, and other photosynthetic organisms.

About This Pathway

The first committed step of carotenoid biosynthesis is that of the formation of 15-cis-phytoene from all-trans-geranyl-geranyl diphosphate. This conversion is in fact a two-step reaction catalyzed by the enzyme phytoene synthase.

Bacteria and plants differ in their conversion of 15-cis-phytoene to all-trans-lycopene. This pathway describes the pathway found in plant and cyanobacteria, while the bacterial pathway is described in trans-lycopene biosynthesis I (bacteria).

The first committed step of carotenoid biosynthesis is that of the formation of 15-cis-phytoene from all-trans-geranyl-geranyl diphosphate. This conversion is in fact a two-step reaction catalyzed by the enzyme phytoene synthase. In plants 15-cis-phytoene then undergoes a series of four desaturation reactions leading to the formation of all-trans-lycopene via 9,15,9'-tri-cis-ζ-carotene, 9,9'-di-cis-ζ-carotene and prolycopene. To catalyze this transofrmation, plants and cyanobacteria require two phylogenetically related desaturases and two isomerases, encoded by PDS, Z-ISO, ZDS and CRTISO.

The first desaturase, phytoene desaturase (PDS), removes two hydrogens and introduces trans double bonds at 11 and 11', along with a cis bond at the 9 and 9' double bond positions, producing 9,15,9'-tri-cis-ζ-carotene which is isomerized at the 15-cis double bond to 9,9'-di-cis-ζ-carotene by ζ-carotene isomerase (Z-ISO).

The downstream steps in the pathway are still under investigation. In one proposed route for all-trans-lycopene formation, the second desaturase, ζ-carotene desaturase (ZDS), removes two hydrogens and introduces cis double bonds at the 7 and 7' positions, leading to formation of conjugated cis double bonds at 7,9 and 7', 9'. Finally, the second isomerase, carotene isomerase (CRTISO), isomerizes the cis double bonds at 7,9 and 7', 9', producing all-trans-lycopene [PMID 18948076, 20335404]. The accumulation of prolycopene in tangerine tomato mutants [PMID 15557094], as well as the biochemical activities tested for CRTISO and ZDS support the existence of this branch of the pathway [PMID 18948076, 15557094].

However, in vitro enzymatic assays reveal that carotene isomerase (CRTISO) can also act directly on 7,9,9'-cis-neurosporene indicating that an isomerization of this intermediate might precede the second desaturation. If this is the case, then the following reaction from 9'-cis-neurosporene to 7',9'-cis-lycopene would be expected to be catalyzed by a ZDS enzyme. The final proposed step in this pathway has not been experimentally verified but researchers hypothesize that CRTISO would catalyze this alternate reaction that leads to the production of all-trans-lycopene [PMID 15557094]. 

Additional assays revealed that plants use oxidized plastoquinones as electron acceptors in the desaturation sequence.

Further research will be required to determine whether different plant species use one or more of these alternative routes for producing all-trans-lycopene in vivo.
